Reaction: UDP + H(+) + Flavonol 3-O-D-xylosylglycoside = UDP-alpha-D-xylose + Flavonol 3-O-D-galactoside
Mass and charge balanced.

The same reaction in each source database:
- KEGG: UDP-D-xylose + Flavonol 3-O-D-glycoside <=> UDP + Flavonol 3-O-D-xylosylglycoside
- ModelSEED: UDP-xylose + Flavonol 3-O-D-glycoside = UDP + Flavonol 3-O-D-xylosylglycoside
- ModelSEED: UDP-xylose + Flavonol 3-O-D-galactoside = UDP + Flavonol 3-O-D-xylosylglycoside

Names: UDP-D-xylose:flavonol-3-O-glycoside D-xylosyltransferase; R03268; flavonol-3-O-glycoside xylosyltransferase
EC numbers: 2.4.2.35 (flavonol-3-O-glycoside xylosyltransferase)
Source identifiers: KEGG R03268, ModelSEED rxn06353, ModelSEED rxn15396
MetaNetX MNXR148084
